UBQLN1: pathway-derived functional interactions
Reactome functional interaction network. Organism: Homo sapiens.

UBQLN1 is acted on by [expression control] CEBPB, JUN, JUND.
UBQLN1 is functionally linked, without direction, to [same complex, same reaction] GABARAP, GABRA4.
UBQLN1 is functionally linked, without direction, to [same complex, shared input] GABRA2, GABRA3, GABRA5, GNB1, GNG2.